Relations of Homo sapiens ILK in HumanCyc, through Pathway Commons
These relations were computed from reaction records, so a cited paper may support only one of the underlying steps.

ILK catalyses a step that follows the step catalysed by OGA [PMID 11788610].